A biochemical reaction

[Equation]
Methanol + Oxygen <=> Formaldehyde + Hydrogen peroxide

[Compounds]
  Oxygen (C00007, O2)
  Hydrogen peroxide (C00027, H2O2)
  Formaldehyde (C00067, CH2O)
  Methanol (C00132, CH4O)

[Substrate-product pairs]
  Formaldehyde / Methanol (RC00034)
  Oxygen / Hydrogen peroxide (RC02755)

[Pathways]
  Methane metabolism (map00680)
  Metabolic pathways (map01100)
  Microbial metabolism in diverse environments (map01120)
  Carbon metabolism (map01200)

This reaction is methanol:oxygen oxidereductase.
KEGG reaction R00608

[Enzymes]
  alcohol oxidase (EC 1.1.3.13)

[Orthologs]
  alcohol oxidase (MOX, K17066)
